Relations of Homo sapiens DLK1 in Comparative Toxicogenomics Database, through Pathway Commons
Pathway Commons computed the links between genes from records about chemicals. Many just mean that two genes share a chemical or a treatment in the cited papers.

DLK1 has its expression controlled by IGF1R [PMID 23094148]; NOG [PMID 27188386]; TP53 [PMID 15016801].
DLK1 is affected by 17beta-estradiol [PMID 23094148, 32145629]; 2,3,7,8-tetrachlorodibenzodioxine [PMID 20106945, 21632981, 28011154, 34747641]; 2-methylcholine [PMID 21179406]; 5-aza-2'-deoxycytidine [PMID 19194470, 23300844]; 5-azacytidine [PMID 19194470]; 5-fluorouracil [PMID 24737281]; Arsenic [PMID 24675094, 25304211]; Bisphenol A diglycidyl ether [PMID 22763116]; N-methyl-4-phenylpyridinium [PMID 24810058]; Resveratrol [PMID 23557933]; Rosiglitazone [PMID 22763116, 23086663, 23322813, 26135921]; all-trans-retinoic acid [PMID 16012519, 21934132, 23724009]; atrazine [PMID 22378314]; benzo[a]pyrene [PMID 20106945, 20127859, 21632981, 22228805, 27901495]; benzo[e]pyrene [PMID 30157460]; bisphenol A [PMID 30903817, 31601247]; carbamazepine [PMID 25979313]; cisplatin [PMID 23300844]; copper(II) sulfate [PMID 19549813]; cyclosporin A [PMID 25562108]; dorsomorphin [PMID 27188386]; doxorubicin [PMID 30031762]; entinostat [PMID 26272509, 27188386]; hydrogen peroxide [PMID 32949572]; indometacin [PMID 24737281].
DLK1 is affected by lead(0) [PMID 37467947]; manganese(II) chloride [PMID 27913844]; methapyrilene [PMID 30157460]; methylmercury chloride [PMID 34089799]; panobinostat [PMID 26272509, 27188386]; pentanal [PMID 26079696]; phenylmercury acetate [PMID 26272509, 27188386]; rotenone [PMID 29955902]; sarin [PMID 19522546]; silicon dioxide [PMID 25895662, 34973136]; sunitinib [PMID 31533062]; thapsigargin [PMID 22378314]; trichostatin A [PMID 24935251, 26272509, 27188386]; tungsten molecular entity [PMID 28666766]; tunicamycin [PMID 22378314]; valproic acid [PMID 23179753, 24383497, 24935251, 25979313, 26272509, 27188386 and 2 more]; vorinostat [PMID 26272509, 27188386].